Reaction: 50 CO2 + Phosphatidylethanolamine (S. typhimurium) = Phosphatidylserine (S. typhimurium)
Not balanced or not checked.

The same reaction in each source database:
- ModelSEED: H+ + 0.02 Phosphatidylserine (S. typhimurium) = CO2 + 0.02 Phosphatidylethanolamine (S. typhimurium)

Names: Phosphatidylserine decarboxylase (S. typhimurium); PSD2_ST

Source identifiers: ModelSEED rxn30520
MetaNetX MNXR179251
